iEC55989_1330: genome-scale metabolic model of Escherichia coli 55989
A model in the BiGG Models knowledgebase.

The model has 2756 reactions, 1953 metabolites and 1329 genes. Metabolites by compartment: cytosol 1092, periplasm 476, extracellular space 385.

Subsystems (reactions, genes):
- Extracellular exchange: 384, 0
- Transport, Inner Membrane: 333, 244
- Transport, Outer Membrane Porin: 271, 6
- Glycerophospholipid Metabolism: 246, 24
- Cofactor and Prosthetic Group Biosynthesis: 228, 180
- Alternate Carbon Metabolism: 198, 174
- Nucleotide Salvage Pathway: 140, 77
- Cell Envelope Biosynthesis: 132, 49
- Inorganic Ion Transport and Metabolism: 117, 78
- Lipopolysaccharide Biosynthesis / Recycling: 56, 43
- Membrane Lipid Metabolism: 52, 14
- Oxidative Phosphorylation: 49, 91
- Transport, Outer Membrane: 47, 24
- Arginine and Proline Metabolism: 41, 40
- Murein Recycling: 38, 29
- Unassigned: 26, 33
- Purine and Pyrimidine Biosynthesis: 26, 22
- Tyrosine, Tryptophan, and Phenylalanine Metabolism: 23, 24
- tRNA Charging: 22, 23
- Glycolysis/Gluconeogenesis: 22, 32
- Transport Outer Membrane Porin: 21, 6
- Threonine and Lysine Metabolism: 19, 19
- Valine, Leucine, and Isoleucine Metabolism: 16, 15
- Murein Biosynthesis: 15, 10
- Transport: 15, 14
- Methionine Metabolism: 14, 13
- Cysteine Metabolism: 14, 25
- Glycine and Serine Metabolism: 14, 14
- Citric Acid Cycle: 14, 21
- Nitrogen Metabolism: 13, 16
- Pentose Phosphate Pathway: 12, 12
- Aromatic Acid Breakdown: 12, 12
- Pyruvate Metabolism: 11, 28
- Reactions with no subsystem: 11, 8
- Alanine and Aspartate Metabolism: 10, 13
- Histidine Metabolism: 10, 9
- Methylglyoxal Metabolism: 9, 8
- Folate Metabolism: 9, 10
- Anaplerotic Reactions: 8, 10
- Transport Inner Membrane: 8, 6
- Intracellular demand: 7, 0
- Glutamate Metabolism: 6, 10
- Transport; Inner Membrane: 5, 1
- Biomass and maintenance functions: 4, 1
- Glyoxylate Metabolism: 4, 4
- Exchange: 4, 5
- Alternate Carbon source: 4, 6
- Lysine Metabolism: 3, 3
- penicillin breakdown: 2, 4
- Lipopolysaccharide Biosynthesis Recycling: 2, 6
- iron metabolism: 2, 1
- Histidine metabolism: 1, 0
- Transport Outer Membrane: 1, 5
- Translation: 1, 1
- Phenylalanine Metabolism: 1, 5
- Tryptophan metabolism: 1, 1
- siderophore biosynthesis: 1, 1
- purine metabolism: 1, 1

Biomass reaction E. coli biomass objective function (iJO1366) - WT - with 53.95 GAM estimate: 0.000223 10-Formyltetrahydrofolate [cytosol] + 0.000223 2-Demethylmenaquinol 8 [cytosol] + 2.5e-05 [2Fe-2S] iron-sulfur cluster [cytosol] + 0.000248 [4Fe-4S] iron-sulfur cluster [cytosol] + 0.000223 5-Methyltetrahydrofolate [cytosol] + 0.000279 Acetyl-CoA [cytosol] + 0.000223 Adenosylcobalamin [cytosol] + 0.499149 L-Alanine [cytosol] + 0.000223 S-Adenosyl-L-methionine [cytosol] + 0.28742 L-Arginine [cytosol] + 0.234232 L-Asparagine [cytosol] + 0.234232 L-Aspartate [cytosol] + 54.12 ATP [cytosol] + 0.000116 Bis-molybdopterin guanine dinucleotide [cytosol] + 2e-06 Biotin [cytosol] + 0.004952 Calcium [cytosol] + 0.000223 Chorismate [cytosol] + 0.004952 Chloride [cytosol] + 0.002944 Cardiolipin (tetrahexadecanoyl, n-C16:0) [periplasm] + 0.00229 Cardiolipin (tetrahexadec-9-enoyl, n-C16:1) [periplasm] + 0.00118 Cardiolipin (tetraoctadec-11-enoyl, n-C18:1) [periplasm] + 0.000168 Coenzyme A [cytosol] + 2.4e-05 Co2+ [cytosol] + 0.008151 Core oligosaccharide lipid A [extracellular space] + 0.129799 CTP [cytosol] + 0.000674 Copper [cytosol] + 0.088988 L-Cysteine [cytosol] + 0.024805 DATP [cytosol] + 0.025612 DCTP [cytosol] + 0.025612 DGTP [cytosol] + 0.024805 DTTP [cytosol] + 0.000223 Enterochelin [cytosol] + 0.000223 Flavin adenine dinucleotide oxidized [cytosol] + 0.006388 Fe2+ [cytosol] + 0.007428 Iron (Fe3+) [cytosol] + 0.255712 L-Glutamine [cytosol] + 0.255712 L-Glutamate [cytosol] + 0.595297 Glycine [cytosol] + 0.154187 Glycogen [cytosol] + 0.000223 Reduced glutathione [cytosol] + 0.209121 GTP [cytosol] + 48.7529 H2O [cytosol] + 0.000223 Heme O [cytosol] + 0.092056 L-Histidine [cytosol] + 0.282306 L-Isoleucine [cytosol] + 0.18569 Potassium [cytosol] + 0.437778 L-Leucine [cytosol] + 3e-06 Lipoate (protein bound) [cytosol] + 0.333448 L-Lysine [cytosol] + 3.1e-05 Malonyl CoA [cytosol] + 0.149336 L-Methionine [cytosol] + 0.008253 Magnesium [cytosol] + 0.000223 5,10-Methylenetetrahydrofolate [cytosol] + 0.000658 Manganese [cytosol] + 7e-06 Molybdate [cytosol] + 7e-06 Molybdopterin cytosine dinucleotide [cytosol] + 7e-06 Molybdopterin guanine dinucleotide [cytosol] + 0.000223 Menaquinol 8 [cytosol] + 0.001345 Two linked disacharide tripeptide murein units (uncrosslinked, middle of chain) [periplasm] + 0.000605 Two disacharide linked murein units, tripeptide crosslinked tetrapeptide (A2pm->D-ala) (middle of chain) [periplasm] + 0.005381 Two linked disacharide tetrapeptide murein units (uncrosslinked, middle of chain) [periplasm] + 0.005448 Two disacharide linked murein units, tetrapeptide corsslinked tetrapeptide (A2pm->D-ala) (middle of chain) [periplasm] + 0.000673 Three disacharide linked murein units (tetrapeptide crosslinked tetrapeptide (A2pm->D-ala) & tetrapeptide corsslinked tetrapeptide (A2pm->D-ala)) (middle of chain) [periplasm] + 0.001787 Nicotinamide adenine dinucleotide [cytosol] + 4.5e-05 Nicotinamide adenine dinucleotide - reduced [cytosol] + 0.000112 Nicotinamide adenine dinucleotide phosphate [cytosol] + 0.000335 Nicotinamide adenine dinucleotide phosphate - reduced [cytosol] + 0.012379 Ammonium [cytosol] + 0.000307 Nickel [cytosol] + 0.012366 Phosphatidylethanolamine (dihexadecanoyl, n-C16:0) [cytosol] + 0.031798 Phosphatidylethanolamine (dihexadecanoyl, n-C16:0) [periplasm] + 0.009618 Phosphatidylethanolamine (dihexadec-9enoyl, n-C16:1) [cytosol] + 0.024732 Phosphatidylethanolamine (dihexadec-9enoyl, n-C16:1) [periplasm] + 0.004957 Phosphatidylethanolamine (dioctadec-11-enoyl, n-C18:1) [cytosol] + 0.012747 Phosphatidylethanolamine (dioctadec-11-enoyl, n-C18:1) [periplasm] + 0.005707 Phosphatidylglycerol (dihexadecanoyl, n-C16:0) [cytosol] + 0.004892 Phosphatidylglycerol (dihexadecanoyl, n-C16:0) [periplasm] + 0.004439 Phosphatidylglycerol (dihexadec-9-enoyl, n-C16:1) [cytosol] + 0.003805 Phosphatidylglycerol (dihexadec-9-enoyl, n-C16:1) [periplasm] + 0.002288 Phosphatidylglycerol (dioctadec-11-enoyl, n-C18:1) [cytosol] + 0.001961 Phosphatidylglycerol (dioctadec-11-enoyl, n-C18:1) [periplasm] + 0.180021 L-Phenylalanine [cytosol] + 0.000223 Protoheme [cytosol] + 0.214798 L-Proline [cytosol] + 0.03327 Putrescine [cytosol] + 0.000223 Pyridoxal 5'-phosphate [cytosol] + 0.000223 Ubiquinol-8 [cytosol] + 0.000223 Riboflavin [cytosol] + 0.209684 L-Serine [cytosol] + 0.000223 Siroheme [cytosol] + 0.004126 Sulfate [cytosol] + 0.006744 Spermidine [cytosol] + 9.8e-05 Succinyl-CoA [cytosol] + 0.000223 5,6,7,8-Tetrahydrofolate [cytosol] + 0.000223 Thiamine diphosphate [cytosol] + 0.246506 L-Threonine [cytosol] + 0.055234 L-Tryptophan [cytosol] + 0.133993 L-Tyrosine [cytosol] + 5.5e-05 Undecaprenyl diphosphate [cytosol] + 0.140101 UTP [cytosol] + 0.411184 L-Valine [cytosol] + 0.000324 Zinc [cytosol] => 53.95 ADP [cytosol] + 53.95 H+ [cytosol] + 53.9459 Phosphate [cytosol] + 0.749831 Diphosphate [cytosol]

Biomass reaction E. coli biomass objective function (iJO1366) - core - with 53.95 GAM estimate: 0.000223 10-Formyltetrahydrofolate [cytosol] + 2.6e-05 [2Fe-2S] iron-sulfur cluster [cytosol] + 0.000223 2-Octaprenyl-6-hydroxyphenol [cytosol] + 0.00026 [4Fe-4S] iron-sulfur cluster [cytosol] + 0.513689 L-Alanine [cytosol] + 0.000223 S-Adenosyl-L-methionine [cytosol] + 0.295792 L-Arginine [cytosol] + 0.241055 L-Asparagine [cytosol] + 0.241055 L-Aspartate [cytosol] + 54.1248 ATP [cytosol] + 0.000122 Bis-molybdopterin guanine dinucleotide [cytosol] + 2e-06 Biotin [cytosol] + 0.005205 Calcium [cytosol] + 0.005205 Chloride [cytosol] + 0.000576 Coenzyme A [cytosol] + 2.5e-05 Co2+ [cytosol] + 0.133508 CTP [cytosol] + 0.000709 Copper [cytosol] + 0.09158 L-Cysteine [cytosol] + 0.026166 DATP [cytosol] + 0.027017 DCTP [cytosol] + 0.027017 DGTP [cytosol] + 0.026166 DTTP [cytosol] + 0.000223 Flavin adenine dinucleotide oxidized [cytosol] + 0.006715 Fe2+ [cytosol] + 0.007808 Iron (Fe3+) [cytosol] + 0.26316 L-Glutamine [cytosol] + 0.26316 L-Glutamate [cytosol] + 0.612638 Glycine [cytosol] + 0.215096 GTP [cytosol] + 48.6015 H2O [cytosol] + 0.094738 L-Histidine [cytosol] + 0.290529 L-Isoleucine [cytosol] + 0.195193 Potassium [cytosol] + 0.019456 KDO(2)-lipid IV(A) [extracellular space] + 0.450531 L-Leucine [cytosol] + 0.343161 L-Lysine [cytosol] + 0.153686 L-Methionine [cytosol] + 0.008675 Magnesium [cytosol] + 0.000223 5,10-Methylenetetrahydrofolate [cytosol] + 0.000691 Manganese [cytosol] + 7e-06 Molybdate [cytosol] + 0.013894 Two disacharide linked murein units, pentapeptide crosslinked tetrapeptide (A2pm->D-ala) (middle of chain) [periplasm] + 0.001831 Nicotinamide adenine dinucleotide [cytosol] + 0.000447 Nicotinamide adenine dinucleotide phosphate [cytosol] + 0.013013 Ammonium [cytosol] + 0.000323 Nickel [cytosol] + 0.017868 Phosphatidylethanolamine (dihexadecanoyl, n-C16:0) [cytosol] + 0.045946 Phosphatidylethanolamine (dihexadecanoyl, n-C16:0) [periplasm] + 0.054154 Phosphatidylethanolamine (dihexadec-9enoyl, n-C16:1) [cytosol] + 0.02106 Phosphatidylethanolamine (dihexadec-9enoyl, n-C16:1) [periplasm] + 0.185265 L-Phenylalanine [cytosol] + 0.000223 Protoheme [cytosol] + 0.221055 L-Proline [cytosol] + 0.000223 Pyridoxal 5'-phosphate [cytosol] + 0.000223 Riboflavin [cytosol] + 0.215792 L-Serine [cytosol] + 0.000223 Siroheme [cytosol] + 0.004338 Sulfate [cytosol] + 0.000223 5,6,7,8-Tetrahydrofolate [cytosol] + 0.000223 Thiamine diphosphate [cytosol] + 0.253687 L-Threonine [cytosol] + 0.056843 L-Tryptophan [cytosol] + 0.137896 L-Tyrosine [cytosol] + 5.5e-05 Undecaprenyl diphosphate [cytosol] + 0.144104 UTP [cytosol] + 0.423162 L-Valine [cytosol] + 0.000341 Zinc [cytosol] => 53.95 ADP [cytosol] + 53.95 H+ [cytosol] + 53.9457 Phosphate [cytosol] + 0.773903 Diphosphate [cytosol]